Causal activity model. Organism: Mus musculus.

1. activity of Nqo1 [PMID 29934320]
   occurs in: macrophage [PMID 29934320]
   part of: cytokine production [PMID 29934320]
2. activity of Nqo1 [PMID 29934320]
   occurs in: macrophage [PMID 29934320]
   part of: innate immune response [PMID 29934320]
3. activity of Nqo1 [PMID 29934320]
   occurs in: macrophage [PMID 29934320]
   part of: response to lipopolysaccharide [PMID 29934320]
4. activity of Nqo1 [PMID 29934320]
   occurs in: macrophage [PMID 29934320]
   part of: protein catabolic process [PMID 29934320]
5. activity of Nfkbiz [PMID 29934320]
   occurs in: nucleus [PMID 29934320]
6. activity of Nfkbiz [PMID 29934320]
   part of: gene expression [PMID 29934320]
7. activity of Pdlim2 [PMID 29934320]
   part of: protein catabolic process [PMID 29934320]
8. activity of Nqo1 [PMID 29934320]
   occurs in: nucleus [PMID 29934320]
9. activity of Nqo1 [PMID 29934320]
   occurs in: cytoplasm [PMID 29934320]
10. activity of Nqo1 [PMID 29934320]
   part of: protein polyubiquitination [PMID 29934320]
11. protein binding, enabled by Nqo1 [PMID 29934320]
12. protein binding, enabled by Nfkbiz [PMID 29934320]
13. protein binding, enabled by Pdlim2 [PMID 29934320]

Gene products: Nfkbiz, Nqo1, Pdlim2

Model: Nqo1 mouse PMID:29934320